NSC 663284
Homo sapiens, Comparative Toxicogenomics Database, MeSH C440614

Interactions in context:
- NSC 663284 promotes the reaction [Nitroprusside results in decreased expression of BIRC5 mRNA] (PMID 14988404)

Effects on cell and tissue processes:
- NSC 663284 promotes the reaction [baicalein results in decreased cell population proliferation], in Urinary Bladder, Cell Line, Tumor (PMID 18025287)
- NSC 663284 results in increased positive regulation of cell death, in Mammary Glands, Human, Cell Line, Tumor (PMID 25330770)
